Inositol phosphate metabolism in Acetobacter pomorum
Subsystem of Ankrah2021 - Genome scale metabolic model of Drosophila gut microbe Acetobacter pomorum (BioModels MODEL2002040003), a genome-scale metabolic model of Acetobacter pomorum. It holds 3 reactions and 2 genes.

- H2O + 1D-myo-Inositol 1-phosphate -> myo-Inositol + Phosphate in the cytoplasm. Myo-inositol 1-phosphatase (EC 3.1.3.25), encoded by ApDm4_1499 or ApDm4_0648.
- H2O + 1D-myo-Inositol 3-phosphate -> myo-Inositol + Phosphate in the cytoplasm. 1D-myo-Inositol 3-phosphate phosphohydrolase (EC 3.1.3.25), encoded by ApDm4_1499 or ApDm4_0648.
- H2O + 1D-myo-Inositol 4-phosphate -> myo-Inositol + Phosphate in the cytoplasm. 1D-myo-Inositol 4-phosphate phosphohydrolase (EC 3.1.3.25), encoded by ApDm4_0648 or ApDm4_1499.